Bmp1 (MGI:MGI:88176)
GO-CAM causal activity model. Organism: Mus musculus.

Annotated activities:
- Bmp1 has metalloendopeptidase activity [PMID 19079247]
- Bmp1 acts causally upstream of or within positive regulation of cartilage development [PMID 3201241]
- Bmp1 has peptidase activity [PMID 12393877]
- Bmp1 has protein binding; input Sfrp2 [PMID 19079247]